MNXR172195: alpha-1,3-mannosyl-glycoprotein 2-beta-N-acetylglucosaminyltransferase

Reaction: GlcNAc-beta(1-2)Man5GlcNAc2-glycopeptide + UDP = Man-alpha1-6(Man-alpha1-3)Man-alpha1-6(Man-alpha1-3)Man-beta-1-4GlcNAc-beta1-4GlcNAc-peptide + UDP-N-acetyl-alpha-D-glucosamine
Not balanced or not checked.
Compounds:
- GlcNAc-beta(1-2)Man5GlcNAc2-glycopeptide (MNXM1099673; sabiorkM:30098)
- UDP (MNXM1102128; chebi:58223), C9H11N2O12P2, charge -3, SMILES O=C1C=CN([C@@H]2O[C@H](COP(=O)([O-])OP(=O)([O-])[O-])[C@@H](O)[C@H]2O)C(=O)N1
- Man-alpha1-6(Man-alpha1-3)Man-alpha1-6(Man-alpha1-3)Man-beta-1-4GlcNAc-beta1-4GlcNAc-peptide (MNXM1099674; sabiorkM:30099)
- UDP-N-acetyl-alpha-D-glucosamine (MNXM1104529; chebi:57705), C17H25N3O17P2, charge -2, SMILES CC(=O)N[C@H]1[C@@H](OP(=O)([O-])OP(=O)([O-])OC[C@H]2O[C@@H](N3C=CC(=O)NC3=O)[C@H](O)[C@@H]2O)O[C@H](CO)[C@@H](O)[C@@H]1O
EC numbers: 2.4.1.101 (alpha-1,3-mannosyl-glycoprotein 2-beta-N-acetylglucosaminyltransferase)

The same reaction in each source database:
- SABIO-RK 14306: UDP-N-acetyl-D-glucosamine + Man-alpha1-6(Man-alpha1-3)Man-alpha1-6(Man-alpha1-3)Man-beta-1-4GlcNAc-beta1-4GlcNAc-peptide = UDP + GlcNAc-beta(1-2)Man5GlcNAc2-glycopeptide
